nup155 (ZFIN:ZDB-GENE-040426-711)
GO-CAM causal activity model. Organism: Danio rerio.

Other statements:
- nup155 (part of nuclear pore) [PMID 18507824]